Organism: Bos taurus (Bovine)

Member: Sphingolipid delta(4)-desaturase/C4-monooxygenase DES2, gene DEGS2, UniProt Q0II71, EC 1.14.18.5, 1.14.19.17
  a dihydroceramide + 2 Fe(II)-[cytochrome b5] + O2 + 2 H(+) = a phytoceramide + 2 Fe(III)-[cytochrome b5] + H2O [RHEA:55808]
  an N-acylsphinganine + 2 Fe(II)-[cytochrome b5] + O2 + 2 H(+) = an N-acylsphing-4-enine + 2 Fe(III)-[cytochrome b5] + 2 H2O [RHEA:46544]
  N-octanoylsphinganine + 2 Fe(II)-[cytochrome b5] + O2 + 2 H(+) => N-octanoyl-4-hydroxysphinganine + 2 Fe(III)-[cytochrome b5] + H2O [RHEA:43116]
  an N-acylsphinganine + 2 Fe(II)-[cytochrome b5] + O2 + 2 H(+) => an N-acyl-(4R)-4-hydroxysphinganine + 2 Fe(III)-[cytochrome b5] + H2O [RHEA:46364]
  Location: Endoplasmic reticulum membrane; Multi-pass membrane protein
  Function: Bifunctional enzyme which acts both as a sphingolipid delta(4)-desaturase and a sphingolipid C4-monooxygenase.

Pathway: sphingolipid biosynthesis (membrane lipid metabolism) in Bos taurus (Bovine).
